1-phenylpropylamine + pyruvate = 1-phenylpropan-1-one + L-alanine
Rhea reaction RHEA:64304

Left side:
- 1-phenylpropylamine [1-phenylpropan-1-aminium]: CHEBI:150015; formula C9H14N, charge 1; SMILES CCC([NH3+])c1ccccc1
- pyruvate: CHEBI:15361; formula C3H3O3, charge -1; SMILES CC(=O)C(=O)[O-]
Right side:
- 1-phenylpropan-1-one [propiophenone]: CHEBI:425902; formula C9H10O, charge 0; SMILES CCC(=O)c1ccccc1
- L-alanine [L-alanine zwitterion]: CHEBI:57972; formula C3H7NO2, charge 0; SMILES C[C@H]([NH3+])C(=O)[O-]
Reaction SMILES (left to right): CCC([NH3+])C1=CC=CC=C1.CC(=O)C(=O)[O-]>>CCC(=O)C1=CC=CC=C1.C[C@H]([NH3+])C(=O)[O-]
Status: approved, chemically balanced.

Enzymes curated in Swiss-Prot (1 proteins, 1 organisms):
- Caulobacter vibrioides (strain ATCC 19089 / CIP 103742 / CB 15) (Caulobacter crescentus): aptA, Omega-aminotransferase (Q9A3Q9; experimental; PMID:18239415)

Literature: PMID:18239415
